MNXR201653: reaction in the MetaNetX namespace

Reaction: 3 Na(+) [side 1] + (S)-2-hydroxyglutarate [side 1] = 3 Na(+) [side 2] + (S)-2-hydroxyglutarate [side 2]
Mass and charge balanced. Transport between compartments.

The same reaction in each source database:
- Rhea 71967: (S)-2-hydroxyglutarate(out) + 3 Na(+)(out) = (S)-2-hydroxyglutarate(in) + 3 Na(+)(in)
